Organism: Homo sapiens

Regulation collected from pathway and interaction resources:
1. Binding partners, no direction known: BLZF1 [HuRI, IntAct; PMID 25416956, 32296183]; HSP90AB1 [IntAct, Lit-BM-17; PMID 22939624, 25036637]; KRT31 [HuRI, IntAct; PMID 25416956, 32296183]; KRT38 [HuRI, IntAct; PMID 25416956, 32296183]; KRTAP10-7 [HuRI, IntAct; PMID 25416956, 32296183]; KRTAP10-8 [HuRI, IntAct; PMID 25416956, 32296183]; KRTAP5-9 [HuRI, IntAct; PMID 25416956, 32296183]; MAGEA6 [HuRI, IntAct; PMID 25416956, 32296183]; TACC3 [HuRI, IntAct; PMID 32296183]; TRIM42 [HuRI, IntAct; PMID 25416956, 32296183]; TRIM54 [HuRI, IntAct; PMID 25416956, 32296183]; USHBP1 [HuRI, IntAct; PMID 25416956, 32296183]

Intercellular roles and location: intracellular

Target: KLHL38
Identifier: Q2WGJ6
Protein name: Kelch-like protein 38